TCEANC (transcription elongation factor A (SII) N-terminal and central domain containing)
Signalling relations curated in SPIKE. Organism: Homo sapiens.

- Interacts with: TRAF2 (Y2H) [PMID 16189514]; ZNF763 (Y2H) [PMID 16189514]; CCDC85B (Y2H) [PMID 16189514]; RAD54B (Y2H) [PMID 16189514]; NINL (Y2H) [PMID 16189514]; MAGEA11 (Y2H) [PMID 16189514]; ATXN1 (Y2H) [PMID 16713569]